PTPN6: pathway-derived functional interactions
Reactome functional interaction network. Organism: Homo sapiens.

PTPN6 acts on [activation] CTNNB1, KDR, PIK3CA, PIK3R1, SH3BP2, VEGFA, ZAP70.
PTPN6 acts on [catalysis, same reaction] IFNG, IFNGR1, IFNGR2, STAT1, STAT2.
PTPN6 acts on [catalysis] ALK, ALKAL2, HLA-DPA1, HLA-DPB1, HLA-DQA1, HLA-DQA2, HLA-DQB1, HLA-DQB2, HLA-DRB3, HLA-DRB4, HLA-DRB5, TRAC, TRAV19, TRAV29DV5, TRAV8-4, TRBC1, TRBV12-3, TRBV7-9.
PTPN6 acts on and is acted on by [activation, catalysis, same complex, shared input] JAK3, LCK.
PTPN6 acts on and is acted on by [activation, catalysis] CD247, CD3D, CD3E, CD3G, CD4, HLA-DRA, HLA-DRB1.
PTPN6 acts on and is acted on by [activation] EGF, EGFR, TRAV3, TRB.
PTPN6 inhibits (-) [inhibition, same complex, same reaction, shared input] CD79A, CD79B.
PTPN6 inhibits (-) [inhibition, same complex, shared input] KIT, KITLG.
PTPN6 inhibits (-) [inhibition, same reaction] SOCS3.
PTPN6 inhibits (-) [inhibition, shared input] LYN, SYK.
PTPN6 inhibits (-) [inhibition] BLK, CLEC1B, FCER1G, GP6, PDPN, STAT6.
PTPN6 inhibits (-) and is acted on by [activation, inhibition] EPO, EPOR.
PTPN6 is acted on by [activation, catalysis, inhibition, same complex, same reaction, shared input] JAK1, JAK2.
PTPN6 is acted on by [activation, same complex, shared input] CD22, IL2RG, IL4, IL4R.
PTPN6 is acted on by [activation] B2M, CD8A, CD8B, GNB1, GNG2, HLA-A.
PTPN6 is acted on by [expression control] BCL3, CTCF, EP300, MEF2A, MEF2C, NFKB1, PAX5, SMARCA4, SMARCB1, SPI1, TCF12, USF1, USF2, ZEB1.
PTPN6 is functionally linked, without direction, to [activation, inhibition] FYN.
PTPN6 is functionally linked, without direction, to [catalysis, inhibition] IFNA1, IFNA10, IFNA14, IFNA16, IFNA17, IFNA2, IFNA21, IFNA4, IFNA5, IFNA6, IFNA7, IFNA8, IFNAR1, IFNAR2, IFNB1, TYK2.
PTPN6 is functionally linked, without direction, to [same complex, same reaction, shared input] IGHD, IGHM, IGHV, IGHV1-2, IGHV1-46, IGHV1-69, IGHV2-5, IGHV2-70, IGHV3-11, IGHV3-13, IGHV3-23, IGHV3-30, IGHV3-33, IGHV3-48, IGHV3-53, IGHV3-7, IGHV3-9, IGHV4-34, IGHV4-39, IGHV4-59, IGHV7-81, IGKC, IGKV1-12, IGKV1-16, IGKV1-17, IGKV1-33, IGKV1-39, IGKV1-5, IGKV1D-12, IGKV1D-16, IGKV2-29, IGKV2-30, IGKV2D-28, IGKV2D-30, IGKV2D-40, IGKV3-11, IGKV3-15, IGKV3-20, IGKV3D-20, IGKV4-1, IGKV5-2, IGLC1, IGLC2, IGLC3, IGLC6, IGLC7, IGLV, IGLV1-40, IGLV1-44, IGLV1-47, IGLV1-51, IGLV2-11, IGLV2-14, IGLV2-23, IGLV2-8, IGLV3-1, IGLV3-19, IGLV3-21, IGLV3-25, IGLV3-27, IGLV6-57, IGLV7-43.
PTPN6 is functionally linked, without direction, to [same complex, shared input] BTLA, CD274, CD47, CD72, CSF2, CSF2RA, CSF2RB, CSK, CXCL12, CXCR4, GH1, GH2, GHR, GRB2, IL3, IL3RA, IL5, IL5RA, MPIG6B, PDCD1, PDCD1LG2, PECAM1, SIRPA, TNFRSF14.
PTPN6 is functionally linked, without direction, to [same complex] IL2, IL2RA, IL2RB, SHC1.
PTPN6 is functionally linked, without direction, to [same reaction] PTPN11, SH2B3, SOCS1.
PTPN6 is functionally linked, without direction, to [shared input] BLNK, BTK, PLCG2.